11-deoxyprostaglandin E1
Rattus norvegicus, Comparative Toxicogenomics Database, MeSH C034008

Effects on cell and tissue processes:
- 11-deoxyprostaglandin E1 results in increased vasodilation, in Kidney (PMID 10747002)
